# Luft Disease
Organism: Homo sapiens
Source: DisGeNet, disease

Members (7):
- CAMKMT, IL1A, IL1B, IL6, RRM2B, TNF, VDAC1